Pathway figure: Complement and Periodontitis
Paper: Complement and Periodontitis. George Hajishengallis. Biochem Pharmacol. ;80(12):1992-2001. PMC2955993, Fig. 3
Possible Homo sapiens genes, matched automatically to the figure's text: C5, TLR1, TLR2

Caption: P. gingivalis is recognized by the CD14/TLR2/TLR1 receptor complex []. This interaction induces PI3K-dependent inside-out signaling, which induces the high-affinity conformation of CR3 [, ]. Once in the high-affinity state, CR3 binds P. gingivalis leading to induction of ERK1/2 signaling. This in turn downregulates IL-12 p35 and p40 mRNA expression [], possibly through suppression of critical transcription factors (the interferon regulatory factors 1 and 8; IRF-1, −8), required for the expression of IL-12 family cytokines []. This suppressive effect is specific for IL-12 since induction of proinflammatory cytokines (e.g., IL-1β, IL-6, and TNF-α) is upregulated. Inhibition of bioactive IL-12 through this mechanism in vivo results in impaired immune clearance of P. gingivalis []. Moreover, P. gingivalis uses its gingipains to attack C5 and release biologically C5a [, ]. Upon C5aR binding, C5a stimulates Gαi-dependent intracellular Ca2+signaling which synergistically enhances the otherwise weak cAMP responses induced by TLR2/TLR1 activation alone. The ensuing activation of the cAMP-dependent protein kinase A (PKA) pathway inactivates glycogen synthase kinase-3β (GSK3β) and impairs the inducible nitrogen synthase (iNOS)-dependent killing of the pathogen in macrophages in vitro and in vivo [] .
